PFKFB3 (6-phosphofructo-2-kinase/fructose-2,6-biphosphatase 3)
Signalling relations curated in SPIKE. Organism: Homo sapiens.

- Member of: PFKFB* (family)
- Interacts with: CUL2 (Y2H) [PMID 17145710, 17353931]